Drug: Tulmimetostat (USAN/INN)
KEGG drug D12602

## Properties
  Formula: C28H36ClN3O5S
  Exact mass: 561.2064
  Mol weight: 562.12

## Efficacy
  Antineoplastic, Histone methyltransferase inhibitor

## Targets
  EZH2

## Pathways of the targets
  Lysine degradation (hsa00310)
  MicroRNAs in cancer (hsa05206)

## Classification
  Target-based classification of drugs > Enzymes > Transferases (EC2) > Methyltransferases > EZH2

## Cross-references
  CAS: 2567686-02-4
  PubChem: 497621015
